Regulon: agmR regulon
Species: Pseudomonas aeruginosa PAO1
Database: Abasy Atlas
Regulator gene: PA1978, glycerol metabolism activator

Activated targets (11):
- exaA (PA1982), quinoprotein ethanol dehydrogenase: strong evidence
- exaB (PA1983), cytochrome C550: strong evidence
- exaC (PA1984), NAD+ dependent aldehyde dehydrogenase ExaC: strong evidence
- pqqB (PA1986), pyrroloquinoline quinone biosynthesis protein PqqB: strong evidence
- pqqC (PA1987), pyrroloquinoline quinone biosynthesis protein PqqC: strong evidence
- pqqA (PA1985), coenzyme PQQ synthesis protein PqqA: strong evidence
- eraR (PA1980), response regulator EraR: strong evidence
- eraS (PA1979), sensor kinase EraS: strong evidence
- pqqD (PA1988), pyrroloquinoline quinone biosynthesis protein PqqD: strong evidence
- pqqE (PA1989), pyrroloquinoline quinone biosynthesis protein PqqE: strong evidence
- pqqH (PA1990), PqqH protein: strong evidence
